PYR complex
Mus musculus, CORUM

This complex is restricted to definitive (adult-type) hematopoietic cells and specifically binds DNA sequences containing long stretches of pyrimidines.

Functions: DNA topological change; regulation of RNA biosynthetic process; regulation of transcription, DNA-templated; DNA binding; chromosome organization; erythrocyte differentiation; nucleus
Purification: chromatography technologies; affinity chromatography technologies; electrophoretic mobility supershift assay
Reference: PMID 9892636

Subunits (4):
- Smarcb1 (SWI/SNF related BAF chromatin remodeling complex subunit B1): SWI/SNF-related matrix-associated actin-dependent regulator of chromatin subfamily B member 1
- Smarcc2 (SWI/SNF related BAF chromatin remodeling complex subunit C2): SWI/SNF complex subunit SMARCC2
- Smarcd1 (SWI/SNF related BAF chromatin remodeling complex subunit D1): SWI/SNF-related matrix-associated actin-dependent regulator of chromatin subfamily D member 1
- Smarce1 (SWI/SNF related BAF chromatin remodeling complex subunit E1): SWI/SNF-related matrix-associated actin-dependent regulator of chromatin subfamily E member 1
